Adenosine Triphosphate
Macaca fascicularis, Comparative Toxicogenomics Database, MeSH D000255

Effects on cell and tissue processes:
- Gatifloxacin promotes the reaction [[[Sodium Lactate co-treated with Pyruvates] affects ATP biosynthetic process] which results in increased abundance of Adenosine Triphosphate], in Hepatocytes, Cells, Cultured (PMID 32004540)
- Moxifloxacin promotes the reaction [[[Sodium Lactate co-treated with Pyruvates] affects ATP biosynthetic process] which results in increased abundance of Adenosine Triphosphate], in Hepatocytes, Cells, Cultured (PMID 32004540)
- [[Sodium Lactate co-treated with Pyruvates] affects ATP biosynthetic process] which results in increased abundance of Adenosine Triphosphate, in Hepatocytes, Cells, Cultured (PMID 32004540)
